STK39 (Homo sapiens): relations recorded in Comparative Toxicogenomics Database
Pathway Commons computed the links between genes from records about chemicals. Many just mean that two genes share a chemical or a treatment in the cited papers.

STK39 has its expression controlled by NOG [PMID 27188386]; PPARA [PMID 19710929].
STK39 has its state changed by OGA.
STK39 is affected by 17beta-estradiol [PMID 17131305, 18586690]; 17beta-hydroxy-17-methylestra-4,9,11-trien-3-one [PMID 17131305, 18586690]; 17beta-hydroxy-5alpha-androstan-3-one [PMID 17131305, 29581250]; 2,3,7,8-tetrachlorodibenzodioxine [PMID 19933214, 20106945, 21632981, 32109520, 33956508]; 2-(2-amino-3-methoxyphenyl)chromen-4-one [PMID 17131305]; 4,4'-sulfonyldiphenol [PMID 31601247]; Arsenic [PMID 25304211]; CGP 52608 [PMID 28238834]; FR900359 [PMID 37730182]; N-methyl-N'-nitro-N-nitrosoguanidine [PMID 12634122]; Resveratrol [PMID 18586690]; Salinomycin [PMID 19682730]; Zinc deficiency [PMID 22171008]; aflatoxin B1 [PMID 30157460]; all-trans-retinoic acid [PMID 33167477]; aristolochic acid A [PMID 33212167]; benzo[a]pyrene [PMID 15034205, 19770486, 20064835, 20106945, 21632981, 21715664 and 2 more]; benzo[e]pyrene [PMID 30157460]; bisphenol A [PMID 29275510, 30816183, 32622090, 34186270, 34947998]; caffeine [PMID 35688186]; calcitriol [PMID 16002434]; cisplatin [PMID 18172885, 19561079, 21858171]; cobalt dichloride [PMID 19320972, 19376846]; copper(II) sulfate [PMID 19549813]; coumarin [PMID 35688186].
STK39 is affected by cyclophosphamide [PMID 16322899]; cyclosporin A [PMID 27989131]; daidzein [PMID 16865672]; dorsomorphin [PMID 27188386]; doxorubicin [PMID 16322899, 29803840]; enzyme inhibitor [PMID 23301498]; equol [PMID 16865672]; folic acid [PMID 21867686]; fulvestrant [PMID 17131305]; genistein [PMID 15378649, 16865672]; hydrogen peroxide [PMID 20044591]; ivermectin [PMID 32959892]; methapyrilene [PMID 30157460]; methylarsonous acid [PMID 23487506]; paracetamol [PMID 17562736, 25458485]; phenylmercury acetate [PMID 26272509, 27188386]; pirinixic acid [PMID 19710929]; piroxicam [PMID 21858171]; rifampicin [PMID 24552687]; sodium arsenite [PMID 28589171]; temozolomide [PMID 31758290]; urethane [PMID 28818685]; valproic acid [PMID 21427059, 25979313, 29154799].
STK39 is in a complex with RORA.